# The Diketal Mannitol Anion Channel (DKM-AC) Family (TC 1.D.97)

Transporter Classification Database family. Class 1: Channels/Pores; subclass 1.D: Non-Ribosomally Synthesized Channels.

The Diketal Mannitol Anion Channel (DKM-AC) Family DKM forms hydrogen-bonded, cyclic, rosette-motif, self-assembled anion channels consisting of 3 - 4 DKM units forming transmembrane channels with halide selectivity and a preference order: Cl- > Br- > I- (Saha et al. 2014). The anions probably 'hop' from one unit to another through a channel that appears to have an inner diameter of 3.06 Å, a value that is close to the diameter of a dehydrated Cl-. Thus, the transmembrane channel consists of a stack of cyclic rosettes stabilized by a balance between hydroophilic H-bonding interactions and hydrophobic interactions between the cyclohexyl side chains and the lipid bilayer (Gale et al. 2017).